# Ptger3, prostaglandin E receptor 3 (subtype EP3) (Rattus norvegicus)

Lipid-related gene in the LIPID MAPS Proteome Database (LMP012451). Gene ID 24929. UniProt P34980.

Synonyms: EP3; Rep3; rEP3a; rEP3b;
Map Location: 2q44-q45
Summary: receptor that binds prostaglandins E2 and E1; may be involved in natriuresis [RGD, Feb 2006]
Function: Receptor for prostaglandin E2 (PGE2); the EP3 receptor may be involved in inhibition of gastric acid secretion, modulation of neurotransmitter release in central and peripheral neurons, inhibition of sodium and water reabsorption in kidney tubulus and contraction in uterine smooth muscle. The activity of this receptor can couple to both the inhibition of adenylate cyclase mediated by G(i) proteins, and to an elevation of intracellular calcium. The various forms can interact with different second messenger systems (By similarity)
Similarity: Belongs to the G-protein coupled receptor 1 family
Subcellular Location: Cell membrane; Multi-pass membrane protein.
Tissue Specificity: Principally expressed in the tubules of the renal medulla. Specific expression is seen in medullary and cortical thick ascending limbs; lower levels are detected in cortical and inner medullary collecting ducts. Not detected significantly in the glomeruli. In the brain, expressed in all types of glial cells.
KEGG pathways: Calcium signaling pathway; cAMP signaling pathway; Neuroactive ligand-receptor interaction
Reactome pathways: Class A/1 (Rhodopsin-like receptors); Eicosanoid ligand-binding receptors; G alpha (i) signalling events; GPCR downstream signaling; GPCR ligand binding; Prostanoid ligand receptors; Signaling by GPCR; Signal Transduction
GO function: prostaglandin E receptor activity (IEA)
GO component: integral component of membrane (IEA); plasma membrane (IEA)
Domains: EP3_rcpt_3; G protein-coupled receptor, rhodopsin-like; GPCR, rhodopsin-like, 7TM; Prostaglandin DP receptor; Prostanoid EP3 receptor; Prostanoid receptor